Zhuang2011 - Ecoli FBA with membrane economics (BioModels MODEL1105030000): Unassigned
Organism: Escherichia coli
25 reactions and 32 genes.

- trans-Aconitate <=> cis-Aconitate in the cytoplasm. aconitate isomerase spontaneous (EC 5.3.3.7), spontaneous (no gene).
- trans-Aconitate + S-Adenosyl-L-methionine => E-3-carboxy-2-pentenedioate-6-methyl-ester + S-Adenosyl-L-homocysteine in the cytoplasm. Trans aconitate methyltransferase (EC 2.1.1.144), encoded by tam.
- applipoprotein + phosphatidylethanolamine-dihexadecanoyl-n-C160 => 2-Acyl-sn-glycero-3-phosphoethanolamine-n-C160 + lipoprotein in the periplasm. apolipoprotein N acyltransferase phosphatidylethanolamine periplasm, encoded by lnt and lpp.
- applipoprotein + Phosphatidylglycerol-dihexadecanoyl-n-C160 => 2-Acyl-sn-glycero-3-phosphoglycerol-n-C160 + lipoprotein in the periplasm. apolipoprotein N acyltransferase phosphatidylglycerol periplasm, encoded by lnt and lpp.
- ATP + H2O => ADP + H + Phosphate in the cytoplasm. ATP maintenance requirement (EC 3.6.1.15, 3.6.1.3, 3.6.1.5), no gene assigned.
- Betaine-aldehyde + H2O + Nicotinamide-adenine-dinucleotide => Glycine-betaine + 2 H + Nicotinamide-adenine-dinucleotide--reduced in the cytoplasm. betaine aldehyde dehydrogenase (EC 1.2.1.8), encoded by betB.
- ATP + CO2 + Ammonium <=> ADP + Carbamoyl-phosphate + 2 H in the cytoplasm. Carbamate kinase (EC 2.7.2.2), encoded by ybcF or yahI or yqeA.
- Hydrogen-cyanide + Thiosulfate => H + Sulfite + Thiocyanate in the cytoplasm. Cyanide sulfurtransferase (EC 2.8.1.1), encoded by glpE.
- periplasmic-protein-disulfide-isomerase-I-reduced [periplasm] + Ubiquinone-8 [cytoplasm] => periplasmic-protein-disulfide-isomerase-I-oxidized [periplasm] + Ubiquinol-8 [cytoplasm]. DsbA protein reoxidation reaction aerobic, encoded by dsbA and dsbB.
- periplasmic-protein-disulfide-isomerase-I-reduced [periplasm] + Menaquinone-8 [cytoplasm] => periplasmic-protein-disulfide-isomerase-I-oxidized [periplasm] + Menaquinol-8 [cytoplasm]. DsbA protein reoxidation reaction anaerobic, encoded by dsbA and dsbB.
- protein-disulfide-isomerase-II-oxidized + 2 Reduced-glutathione => protein-disulfide-isomerase-II-reduced + Oxidized-glutathione in the periplasm. DsbCglutathione thiotransferase, encoded by dsbC.
- fused-thioldisulfide-interchange-protein-oxidized + Reduced-thioredoxin => fused-thioldisulfide-interchange-protein-reduced + Oxidized-thioredoxin in the cytoplasm. DsbD reductase, encoded by (dsbD and trxA) or (dsbD and trxC).
- periplasmic-disulfide-isomerasethiol-disulphide-oxidase-oxidized + 2 Reduced-glutathione => periplasmic-disulfide-isomerasethiol-disulphide-oxidase-reduced + Oxidized-glutathione in the periplasm. DsbGglutathione thiotransferase, encoded by dsbG.
- glutaredoxin-oxidized + 2 Reduced-glutathione => glutaredoxin-reduced + Oxidized-glutathione in the cytoplasm. glutaredoxin reductase (EC 1.8.4.2), encoded by grxC or grxA or grxD or grxB.
- CO2 + H2O <=> H + Bicarbonate in the cytoplasm. HCO3 equilibration reaction (EC 4.2.1.1), encoded by cynT or can.
- Oxalureate + Phosphate => Carbamoyl-phosphate + Oxamate in the cytoplasm. oxamate transcarbamoylase (EC 2.1.3.5), no gene assigned.
- H2O + Phosphonate => H2 + Phosphate in the periplasm. Phosphonate hydrogenase periplasm, encoded by phoA.
- ATP + H2O + Selenide => AMP + Phosphate + Selenophosphate in the cytoplasm. Selenophosphate synthase (EC 2.7.9.3), encoded by selD.
- 2 H + 2 Superoxide-anion => Hydrogen-peroxide + O2 in the cytoplasm. superoxide dismutase (EC 1.15.1.1), encoded by sodA or sodB. Closed in the default model.
- 2 Hydrogen-peroxide => 2 H2O + O2 in the cytoplasm. catalase (EC 1.11.1.21, 1.11.1.6), encoded by katE or katG. Closed in the default model.
- Hydrogen-peroxide + Reduced-thioredoxin => 2 H2O + Oxidized-thioredoxin in the cytoplasm. hydrogen peroxide reductase thioredoxin (EC 1.11.1.15, 1.11.1.16), encoded by (bcp and trxC) or (bcp and trxA).
- 2 H + 2 Superoxide-anion => Hydrogen-peroxide + O2 in the periplasm. superoxide dismutase (EC 1.15.1.1), encoded by sodC. Closed in the default model.
- 2 H2O + O2 + Urate => Allantoin + CO2 + Hydrogen-peroxide in the cytoplasm. uricase (EC 1.7.3.3), no gene assigned.
- Betaine-aldehyde + H2O + Nicotinamide-adenine-dinucleotide-phosphate => Glycine-betaine + 2 H + Nicotinamide-adenine-dinucleotide-phosphate--reduced in the cytoplasm. betaine aldehyde dehydrogenase (EC 1.2.1.8), encoded by betB.
- flavodoxin-oxidized + H + Nicotinamide-adenine-dinucleotide-phosphate--reduced => flavodoxin-reduced + Nicotinamide-adenine-dinucleotide-phosphate in the cytoplasm. flavodoxin reductase NADPH (EC 1.19.1.1, 1.19.1.), encoded by (fldA and fpr) or (fldB and fpr).